Penicillin biosynthesis: steps and enzymes across species

Class: Antibiotic biosynthesis. Curated in 1 organisms.

Members:
- Acetyl-coenzyme A synthetase (EC 6.2.1.1), 1 protein: acetate + ATP + CoA = acetyl-CoA + AMP + diphosphate
